Pathway: L-isoleucine biosynthesis
Organism: Staphylococcus epidermidis (strain ATCC 35984 / DSM 28319 / BCRC 17069 / CCUG 31568 / BM 3577 / RP62A)

Class: Amino-acid biosynthesis

Sub-pathway: 2-oxobutanoate from L-threonine
Step 1 of 1: L-threonine dehydratase biosynthetic IlvA, gene ilvA (SERP1673), UniProt Q5HMF5, EC 4.3.1.19
  L-threonine = 2-oxobutanoate + NH4(+) [RHEA:22108]
  Cofactors: pyridoxal 5'-phosphate

Sub-pathway: L-isoleucine from 2-oxobutanoate
Step 2 of 4: Ketol-acid reductoisomerase (NADP(+)), gene ilvC (SERP1668), UniProt Q5HMG0, EC 1.1.1.86
  (2R)-2,3-dihydroxy-3-methylbutanoate + NADP(+) = (2S)-2-acetolactate + NADPH + H(+) [RHEA:22068]
  (2R,3R)-2,3-dihydroxy-3-methylpentanoate + NADP(+) = (S)-2-ethyl-2-hydroxy-3-oxobutanoate + NADPH + H(+) [RHEA:13493]
  Cofactors: Mg(2+)
  Evidence for the pathway: by sequence model
Step 3 of 4: Dihydroxy-acid dehydratase, gene ilvD (SERP1665), UniProt Q5HMG3, EC 4.2.1.9
  (2R)-2,3-dihydroxy-3-methylbutanoate => 3-methyl-2-oxobutanoate + H2O [RHEA:24809]
  (2R,3R)-2,3-dihydroxy-3-methylpentanoate => (S)-3-methyl-2-oxopentanoate + H2O [RHEA:27694]
  Cofactors: [2Fe-2S] cluster, Mg(2+)
  Function: Functions in the biosynthesis of branched-chain amino acids. Catalyzes the dehydration of (2R,3R)-2,3-dihydroxy-3-methylpentanoate (2,3-dihydroxy-3-methylvalerate) into 2-oxo-3-methylpentanoate (2-oxo-3-methylvalerate) and of (2R)-2,3-dihydroxy-3-methylbutanoate (2,3-dihydroxyisovalerate) into 2-oxo-3-methylbutanoate (2-oxoisovalerate), the penultimate precursor to L-isoleucine and L-valine, respectively.
  Evidence for the pathway: by sequence model
Step 4 of 4: Probable branched-chain-amino-acid aminotransferase, gene ilvE (SERP0195), UniProt Q5HRJ8, EC 2.6.1.42
  L-leucine + 2-oxoglutarate = 4-methyl-2-oxopentanoate + L-glutamate [RHEA:18321]
  L-isoleucine + 2-oxoglutarate = (S)-3-methyl-2-oxopentanoate + L-glutamate [RHEA:24801]
  L-valine + 2-oxoglutarate = 3-methyl-2-oxobutanoate + L-glutamate [RHEA:24813]
  Cofactors: pyridoxal 5'-phosphate
  Function: Acts on leucine, isoleucine and valine.
